Organism: Homo sapiens

Regulation collected from pathway and interaction resources:
- Binding partners, no direction known: CEP76 [HuRI, IntAct; PMID 25416956, 29892012, 31515488, 32296183]; IKZF3 [HuRI, IntAct; PMID 25416956, 32296183]; INCA1 [HuRI, IntAct; PMID 25416956, 29892012, 31515488, 32296183]; ZKSCAN4 [HuRI, IntAct; PMID 25416956, 31515488, 32296183]

Intercellular roles and location: intracellular

Target: CABP5
Identifier: Q9NP86
Protein name: Calcium-binding protein 5